Mpp7, Dehydratase (MITE MITE0000276; uniprot R9UMJ8, genpept AGN71622.1)

Organism: Monascus pilosus
Cluster: ankaflavin, monascin, rubropunctatine, monascorubrin (MIBiG BGC0000027)
Mpp7 controls subsequent (spontaneous) regioselective Knoevenagel condensation

Reaction 1: dehydration. Mpp7 controls regioselective Knoevenagel condensation
  *CCCCC(=O)CC(=O)O[C@]1(C)C(=O)CC2=C(COC(/C=C/C)=C2)C1=O => *CCCCC(=O)C1=C2CC3=C(COC(C=CC)=C3)C(=O)[C@]2(C)OC1=O (Mpp7 controls regioselective Knoevenagel condensation: Mpp7 mediates regioselective aldol condensation on the C6 ketone group and that the subsequent dehydration step is spontaneous, whereas the absence of Mpp7 leads to lactone ring formation on C9a. ) [intermediate]
  reaction SMARTS: [#6:1]-[#6:2]=[#6:3]-[#6:4]1-[#8:27]-[#6:26]-[#6:10]2-[#6:11](=[#8:25])-[#6@:12](\[#6:24])(-[#8:13]-[#6:14](=[#8:23])-[#6:15]-[#6:16](=[#8:22])-[#6:17]-[#6:18]-[#6:19]-[#6:20]-[*,H])-[#6:8](=[#8])-[#6:7]-[#6:6]=2-[#6:5]=1>>[#6:1]-[#6:2]=[#6:3]-[#6:4]1-[#8:27]-[#6:26]-[#6:10]2-[#6:11](=[#8:25])-[#6@:12]3(\[#6:24])-[#8:13]-[#6:14](=[#8:23])-[#6:15](-[#6:16](=[#8:22])-[#6:17]-[#6:18]-[#6:19]-[#6:20]-[*,H])=[#6:8]-3-[#6:7]-[#6:6]=2-[#6:5]=1
  evidence: Knock-out studies; doi:10.1016/j.tetlet.2014.01.090

References: doi:10.1016/j.tetlet.2014.01.090